DTTP biosynthesis in Bartonella quintana (strain Toulouse) (Rochalimaea quintana)

Class: Pyrimidine metabolism

Member: Thymidylate synthase, gene thyA (BQ08630), UniProt Q6FZ91, EC 2.1.1.45
  dUMP + (6R)-5,10-methylene-5,6,7,8-tetrahydrofolate = 7,8-dihydrofolate + dTMP [RHEA:12104]
  Location: Cytoplasm
  Function: Catalyzes the reductive methylation of 2'-deoxyuridine-5'-monophosphate (dUMP) to 2'-deoxythymidine-5'-monophosphate (dTMP) while utilizing 5,10-methylenetetrahydrofolate (mTHF) as the methyl donor and reductant in the reaction, yielding dihydrofolate (DHF) as a by-product. This enzymatic reaction provides an intracellular de novo source of dTMP, an essential precursor for DNA biosynthesis.
  Evidence for the pathway: by sequence model
